ZBTB8OS: pathway-derived functional interactions
Reactome functional interaction network. Organism: Homo sapiens.

ZBTB8OS is functionally linked, without direction, to [same complex] C2ORF49, DDX1, FAM98B, RTCB, RTRAF.